Tegomil fumarate (INN)
KEGG drug D13167
Also called: Riulvy (TN)

Properties:
* Formula: C18H26O11
* Exact mass: 418.1475
* Mol weight: 418.39

Efficacy:
* Immunomodulator

Classification:
* Anatomical Therapeutic Chemical (ATC) classification > L ANTINEOPLASTIC AND IMMUNOMODULATING AGENTS > L04 IMMUNOSUPPRESSANTS > L04A IMMUNOSUPPRESSANTS > L04AX Other immunosuppressants > L04AX10 Tegomil fumarate
* New drug approvals in Europe [br08329.html] > European public assessment reports (EPAR) authorised medicine
* New drug approvals in the USA, Europe and Japan [br08328.html] > Approval dates by FDA, EMA and PMDA

Comment:
* Active form of prodrug: Monomethyl fumarate
* Treatment of relapsing remitting multiple sclerosis.
* ATC code: L04AX10

Cross-references:
* CAS: 1817769-42-8
* PubChem: 519518017
